sncb (ZFIN:ZDB-GENE-040426-1615)
Organism: Danio rerio
Type: Gene Ontology causal activity model

Annotated activities:
- sncb acts causally upstream of or within larval locomotory behavior [mutant phenotype: PMID 22128150]
- sncb acts causally upstream of or within dopaminergic neuron differentiation [genetic interaction: PMID 22128150]